2-benzoquinone
Rattus norvegicus, Comparative Toxicogenomics Database, MeSH C025225

Interactions in context:
- ALB protein binds to 2-benzoquinone (PMID 9826945)
- Benzene promotes the reaction [ALB protein binds to 2-benzoquinone] (PMID 9826945)
